C1orf87: innate immunity interactions
Curated in InnateDB. Organism: Homo sapiens.

- APP interacts with C1orf87 (physical association). protein array, PMID 21832049